Organism: Burkholderia cepacia AMMD
Source: RegPrecise 3
Regulator type: Transcription factor
Size: 4 genes in 3 operons
Method: comparative genomics reconstruction; positions are relative to the first gene's start codon

Regulated operons:
Operon PF11174
  Site: CCGTGCTGCGCAAAA-(9)-AACTGCTTCTTTTTC at -94 (score 6.9)
  PF11174 (Bamb_5419): Protein of unknown function DUF2970
Operon COG0823
  Site: TGCTGATCCGCACGT-(10)-CTCTGATCCTTTTCT at -192 (score 8.8)
  COG0823 (Bamb_4499): Periplasmic component of the Tol biopolymer transport system
Operon cysI-COG3749
  Site: ATCTGCTGCGCCCTT-(9)-ATCTGCTGCTTGTCC at -143 (score 9.4)
  cysI (Bamb_3929): Sulfite reductase [NADPH] hemoprotein beta-component (EC 1.8.1.2)
  COG3749 (Bamb_3930): Oxidoreductase probably involved in sulfite reduction

Regulon: YdcR regulon
Regulator family: GntR/MocR
Regulator locus tag: Bamb_4500, Bamb_3927
Regulog: YdcR - Burkholderia
